Organism: Novosphingobium sp. (strain KA1) (Sphingomonas sp. (strain KA1))

Member: (4E)-oxalomesaconate Delta-isomerase, gene ligU, UniProt Q0KJL4, EC 5.3.3.-
  (1E)-4-oxobut-1-ene-1,2,4-tricarboxylate = (3Z)-2-oxo-4-carboxy-3-hexenedioate [RHEA:58504] PMID:29658701
  Function: Contributes to the degradation of lignin at the level of the protocatechuate 4,5-cleavage pathway. Catalyzes the isomerization of the double bond between C4 and C5 in (4E)-oxalomesaconate (OMA) to (3Z)-2-keto-4-carboxy-3-hexenedioate (KCH), where the double bond has migrated between C3 and C4 via a 1,3-allylic isomerization.
  Evidence for the pathway: curator inference (PMID:29658701)

Pathway: lignin degradation (secondary metabolite metabolism) in Novosphingobium sp. (strain KA1) (Sphingomonas sp. (strain KA1)).
